Type: synthetic organic, approved drug

Targets:
- M1 receptor [CHRM1] (antagonist, non-selective; pKd 9.3; human; PMID 1346637)
- M2 receptor [CHRM2] (antagonist, non-selective; pKd 8.2; human; PMID 1346637)
- M3 receptor [CHRM3] (antagonist; pKd 8.4; human; PMID 1346637)
- M4 receptor [CHRM4] (antagonist, non-selective; pKd 8.6; human; PMID 1346637)
- M5 receptor [CHRM5] (antagonist, non-selective; pKd 8.2; human; PMID 1346637)

Ligand: biperiden